Relations of Homo sapiens PNPO in PathBank, through Pathway Commons
These relations were computed from reaction records, so a cited paper may support only one of the underlying steps.

PNPO catalyses a step that follows the step catalysed by AOC1 [PMID 2051998, 3111885, 6380540, 8920635, 9119395, 9131641 and 9 more]; IL4I1; MAOA [PMID 4156831, 6380540, 8255365, 8920635, 9653080, 9924972 and 7 more].
PNPO catalyses a step that precedes the step catalysed by CYBA; CYBB; DUOX1; DUOX2; NOX3; NOX4; SDS; TPO [PMID 12824491].